MNXR205701: reaction in the MetaNetX namespace

Reaction: sphing-4-enine + Fatty-Acid-Ld-Tg1-Pool = N-acylsphingosine + H2O
Not balanced or not checked.
Compounds:
- sphing-4-enine (MNXM1364421; chebi:57756), C18H38NO2, charge 1, SMILES CCCCCCCCCCCCC/C=C/[C@@H](O)[C@@H]([NH3+])CO
- Fatty-Acid-Ld-Tg1-Pool (MNXM1563674; vmhM:HC02065), CHO2*, charge 0, SMILES [*]C(=O)O
- N-acylsphingosine (MNXM1563937; vmhM:crm_hs), C19H36NO3*, charge 0, SMILES [*]C(=O)N[C@@H](CO)[C@H](O)/C=C/CCCCCCCCCCCCC
- H2O (WATER; mnx:WATER), H2O, charge 0, SMILES [H]O[H]

The same reaction in each source database:
- VMH HMR_8211: Water + h + N-acylsphingosine => sphingosine(1+) + Fatty-Acid-Ld-Tg1-Pool
